# SMITH-MCCORT DYSPLASIA
Organism: Homo sapiens
Source: DisGeNet, disease

Members (2):
1. DYM, RAB33B